Sorokina2009_PhyA_FHL_ON_OFF_9h (BioModels MODEL0911120000)

Publication: PMID 19761615

Compartments: colony (size 0.0001); gel (size 0.02); default (size 1)

Species
- FRL [colony]: initial 0
- Pfr_GBD_c [colony]: initial 0
- Pfr_GBD_f [colony]: initial 0
- Pfr_PIF3 [colony]: initial 0
- Pr_GBD_f [colony]: initial 0
- Pr_PIF3 [colony]: initial 0
- RL [colony]: initial 0
- nLUC [colony]: initial 1
- nLuc [colony]: initial 1

Reactions
1. LUCtrnbasic: (nothing) => nLUC [colony]
   rate = Kbase / kLUC
2. LUCdeg: nLUC [colony] => (nothing)
   rate = mLUC * LUC / kLUC
3. Pfr_GBDtrs: Pfr_GBD_c [colony] => Pfr_GBD_f [colony]
   rate = K2 * Pfr_GBD_c
4. Pr_GBDtrs: Pr_GBD_f [colony] => (nothing)
   rate = K3 * Pr_GBD_f
5. Darkrev_c: Pfr_GBD_c [colony] => (nothing)
   rate = K_rev * Pfr_GBD_c
6. Darkrev_f: Pfr_GBD_f [colony] => Pr_GBD_f [colony]
   rate = K_rev * Pfr_GBD_f
7. Pfr_PIF3cplx: Pfr_GBD_f [colony] => Pfr_PIF3 [colony]
   modifier: Pr_PIF3 [colony] (lowers the rate)
   rate = K1 * Pfr_GBD_f * PIF3_GAD
8. Darkrev_cplx: Pfr_PIF3 [colony] => Pr_PIF3 [colony]
   rate = K_rev * Pfr_PIF3
9. Pr_PIF3diss: Pr_PIF3 [colony] => Pr_GBD_f [colony]
   rate = K_dis * Pr_PIF3
10. Pfr_PIF3_fcon: Pfr_PIF3 [colony] => Pr_PIF3 [colony]
   modifiers: FRL [colony] (raises the rate), RL [colony] (raises the rate), nLuc [colony]
   rate = (Ki_R * RL + Ki_FR * FRL + Ki_560 * R_a) * Pfr_PIF3
11. LUCtrnind: (nothing) => nLUC [colony]
   modifiers: Pfr_PIF3 [colony] (raises the rate), Pr_PIF3 [colony] (raises the rate)
   rate = n_Luc * (Pfr_PIF3 + Pr_PIF3)^a_Luc / (g_Luc^a_Luc + (Pfr_PIF3 + Pr_PIF3)^a_Luc) / kLUC
12. Phyact_f: Pr_GBD_f [colony] <=> Pfr_GBD_f [colony]
   modifiers: FRL [colony] (raises the rate), RL [colony] (raises the rate), nLuc [colony]
   rate = (Ka_R * RL + Ka_FR * FRL + Ka_560 * R_a) * Pr_GBD_f - (Ki_R * RL + Ki_FR * FRL + Ki_560 * R_a) * Pfr_GBD_f
13. Phyact_c: (nothing) => Pfr_GBD_c [colony]
   modifiers: FRL [colony], Pfr_GBD_f [colony] (lowers the rate), Pfr_PIF3 [colony] (lowers the rate), Pr_GBD_f [colony] (lowers the rate), Pr_PIF3 [colony] (lowers the rate), RL [colony] (raises the rate), nLuc [colony]
   rate = (Ka_R * RL + Ka_FR * FRL + Ka_560 * R_a) * Pr_GBD_c - (Ki_R * RL + Ki_FR * FRL + Ki_560 * R_a) * Pfr_GBD_c
14. Luctrl: (nothing) => nLuc [colony]
   modifier: nLUC [colony] (raises the rate)
   rate = p_Luc * LUC / kLuc
15. Lucdeg: nLuc [colony] => (nothing)
   rate = m_Luc * Luc / kLuc
16. LucSdeg: nLuc [colony] => (nothing)
   rate = m_Luc1 * Luc * Scyt / kLuc
17. redLight: (nothing) => RL [colony]
   rate = 0
18. farRedLight: (nothing) => FRL [colony]
   rate = 0

Rules and equations
- kLUC = Kbase / mLUC
- kLuc = kLUC * p_Luc / m_Luc
- Luc = nLuc * kLuc
- LUC = nLUC * kLUC
- rnaCopies = LUC * kLUC * coefnM
- lucCopies = Luc * kLuc * coefnM
- PhyCopies = Pool_Phy * coefnM
- Pr_GBD_c = Pool_Phy - Pfr_PIF3 - Pr_PIF3 - Pfr_GBD_c - Pfr_GBD_f - Pr_GBD_f
- PIF3_GAD = Pool_PIF3 - Pfr_PIF3 - Pr_PIF3
- Scyt = 2500000 * (A + B / (time + 1) * exp((-1) / 4 * r0^2 / D^2 / (time + 1)))
- R_a = k_cat * Luc * kLuc * Scyt / (Km + Scyt) * RLU_a
- LuM = k_cat * Luc * kLuc * Scyt / (Km + Scyt) * RLU

Parameters
Kbase = 0.457713; mLUC = 3; Pool_Phy = 40; Pool_PIF3 = 99.9996; K1 = 1.5; K2 = 0.0118461; K3 = 9.99871; K_dis = 0.0310929; K_rev = 0.204772; a_Luc = 2; g_Luc = 1.04621; n_Luc = 29.4082
Ka_R = 0.004953; Ka_FR = 3.553e-05; Ki_R = 0.0007439; Ki_FR = 0.001701; p_Luc = 10.0006; m_Luc1 = 0; m_Luc = 0.793943; k_cat = 499.79; Km = 1.9e+06; RLU = 10.0013; RLU_a = 0; Ka_560 = 0.0003988
Ki_560 = 8.173e-05; vCell = 7e-14; Navogadro = 6.23e+23; coefnM = 43.6; D = -0.023956; r0 = 1.9092e-05; A = 0.33707; B = 0.5705; m_S = 0.00646

Events
- StateChange_1: when time >= 16, set RL = 252000
- StateChange_2: when time >= 16.16, set RL = 0
- StateChange_3: when time >= 24.5, set FRL = 288000
- StateChange_4: when time >= 24.66, set FRL = 0